# Enterochelin esterase (fes, b0585, UniProt P13039); also called Ferric enterobactin esterase

Organism: Escherichia coli K-12 MG1655
EC: 3.1.1.108
Location: Cytoplasm
General function: Involved in iron ion binding
Specific function: Upon internalization, ferric enterobactin is processed via an exquisitely specific pathway that is dependent on FES activity, making iron available for metabolic use

## Pathways
Biosynthesis of siderophore group nonribosomal peptides (PW000760); Biosynthesis of siderophore group nonribosomal peptides (ec01053)

## Metabolites
2,3-Dihydroxybenzoylserine; Enterochelin; Fe3+; ferric 2,3-dihydroxybenzoylserine; Ferric enterobactin; Hydrogen ion; Water

## Gene Ontology
Component: cell part; cytoplasm; intracellular part
Function: binding; catalytic activity; cation binding; enterochelin esterase activity; hydrolase activity; hydrolase activity, acting on ester bonds; ion binding; iron ion binding; metal ion binding; transition metal ion binding
Process: cation transport; establishment of localization; ion transport; iron ion transport; metal ion transport; transition metal ion transport; transport

## References
PMID 9278503, PMID 16738553, PMID 8905232, PMID 2974033